alpha-pentyl-3-(2-quinolinylmethoxy)benzenemethanol
Homo sapiens, Comparative Toxicogenomics Database, MeSH C049740

Alpha-pentyl-3-(2-quinolinylmethoxy)benzenemethanol results in decreased activity of protein:
- ALOX5 (PMID 12629151)

Interactions in context:
- alpha-pentyl-3-(2-quinolinylmethoxy)benzenemethanol inhibits the reaction [Leukotriene D4 binds to and results in increased activity of CYSLTR1 protein] (PMID 14718577)
- alpha-pentyl-3-(2-quinolinylmethoxy)benzenemethanol inhibits the reaction [montelukast binds to and results in decreased activity of CYSLTR1 protein] (PMID 14718577)
- alpha-pentyl-3-(2-quinolinylmethoxy)benzenemethanol inhibits the reaction [verlukast binds to and results in decreased activity of CYSLTR1 protein] (PMID 14718577)
- alpha-pentyl-3-(2-quinolinylmethoxy)benzenemethanol inhibits the reaction [zafirlukast binds to and results in decreased activity of CYSLTR1 protein] (PMID 14718577)
- alpha-pentyl-3-(2-quinolinylmethoxy)benzenemethanol inhibits the reaction [Eicosapentaenoic Acid inhibits the reaction [IL1B protein results in increased expression of PTGS2 protein]] (PMID 12573452)
- alpha-pentyl-3-(2-quinolinylmethoxy)benzenemethanol promotes the reaction [Glucose results in increased secretion of INS protein] (PMID 17192482)
